Pancreatic cancer cell proliferative arrest caused by PTP1B inhibition
Inhibition of PTP1B blocks pancreatic cancer progression by targeting the PKM2/AMPK/mTOC1 pathway. Qi Xu, et al. Cell Death Dis. 2019 Dec;10(12):874. PMC6864061, F7

Proposed mechanism of pancreatic cancer cell proliferative arrest caused by PTP1B inhibition.
